Reaction: NADH (MNXM10) + SufSE with bound sulfur (MNXM147310) + MoaD Protein with bound AMP (MNXM148352) = SufSE sulfur acceptor complex (MNXM147309) + MoaD Protein with thiocarboxylate (MNXM148354) + AMP (MNXM728294) + NAD(+) (MNXM8)
Not balanced or not checked.
Compounds:
- NADH (MNXM10; chebi:57945), C21H27N7O14P2, charge -2, SMILES NC(=O)C1=CN([C@@H]2O[C@H](COP(=O)([O-])OP(=O)([O-])OC[C@H]3O[C@@H](N4C=NC5=C4N=CN=C5N)[C@H](O)[C@@H]3O)[C@@H](O)[C@H]2O)C=CC1
- SufSE with bound sulfur (MNXM147310; biggM:sufsesh)
- MoaD Protein with bound AMP (MNXM148352; biggM:moadamp)
- SufSE sulfur acceptor complex (MNXM147309; biggM:sufse)
- MoaD Protein with thiocarboxylate (MNXM148354; biggM:moadcosh)
- AMP (MNXM728294; chebi:456215), C10H12N5O7P, charge -2, SMILES NC1=NC=NC2=C1N=CN2[C@@H]1O[C@H](COP(=O)([O-])[O-])[C@@H](O)[C@H]1O
- NAD(+) (MNXM8; chebi:57540), C21H26N7O14P2, charge -1, SMILES NC(=O)C1=CC=C[N+]([C@@H]2O[C@H](COP(=O)([O-])OP(=O)([O-])OC[C@H]3O[C@@H](N4C=NC5=C4N=CN=C5N)[C@H](O)[C@@H]3O)[C@@H](O)[C@H]2O)=C1

The same reaction in each source database:
- BiGG: AMP C10H12N5O7P + MoaD Protein with thiocarboxylate + Nicotinamide adenine dinucleotide + SufSE sulfur acceptor complex = MoaD Protein with bound AMP + Nicotinamide adenine dinucleotide - reduced + SufSE with bound sulfur

Names: MoaD sulfuration (nadh, assumed)

Source identifiers: BiGG MOADSUx_1
MetaNetX MNXR159703
